LINC00237 (Homo sapiens): relations recorded in Comparative Toxicogenomics Database

LINC00237 is affected by Aflatoxin B2 alpha [PMID 30157460]; S-(1,2-dichlorovinyl)-L-cysteine [PMID 35811015]; aflatoxin B1 [PMID 30157460].